RHEA:70775: sulfoquinovose monooxygenase

Enzyme classification: EC 1.14.14.181, sulfoquinovose monooxygenase
Equation: 6-sulfo-D-quinovose + FMNH2 + O2 = 6-dehydro-D-glucose + FMN + sulfite + H2O + 2 H(+)
Participants:
- 6-sulfo-D-quinovose [6-sulfo-D-quinovose(1−)]: CHEBI:77132; formula C6H11O8S, charge -1; SMILES O=S(=O)([O-])C[C@H]1OC(O)[C@H](O)[C@@H](O)[C@@H]1O
- FMNH2 [FMNH2(2−)]: CHEBI:57618; formula C17H21N4O9P, charge -2; SMILES Cc1cc2c(cc1C)N(C[C@H](O)[C@H](O)[C@H](O)COP(=O)([O-])[O-])c1[nH]c(=O)[nH]c(=O)c1N2
- O2 [dioxygen]: CHEBI:15379; formula O2, charge 0; SMILES O=O
- 6-dehydro-D-glucose: CHEBI:190013; formula C6H10O6, charge 0; SMILES O=C[C@H]1OC(O)[C@H](O)[C@@H](O)[C@@H]1O
- FMN [FMN(3−)]: CHEBI:58210; formula C17H18N4O9P, charge -3; SMILES Cc1cc2nc3c(=O)[n-]c(=O)nc-3n(C[C@H](O)[C@H](O)[C@H](O)COP(=O)([O-])[O-])c2cc1C
- sulfite: CHEBI:17359; formula O3S, charge -2; SMILES O=S([O-])[O-]
- H2O [water]: CHEBI:15377; formula H2O, charge 0; SMILES O
- 2 x H(+) [hydron]: CHEBI:15378; formula H, charge 1; SMILES [H+]
Reaction SMILES (left to right): O=S(=O)([O-])C[C@H]1OC(O)[C@H](O)[C@@H](O)[C@@H]1O.CC1=C(C)C=C2C(=C1)NC1=C(NC(=O)NC1=O)N2C[C@H](O)[C@H](O)[C@H](O)COP(=O)([O-])[O-].O=O>>O=C[C@H]1OC(O)[C@H](O)[C@@H](O)[C@@H]1O.CC1=C(C)C=C2C(=C1)/N=C1/C(=O)[N-]C(=O)N=C1N2C[C@H](O)[C@H](O)[C@H](O)COP(=O)([O-])[O-].O=S([O-])[O-].[H]O[H].[H+].[H+]
Status: approved, chemically balanced.
Cross-references: MetaCyc RXN-22961; KEGG R13017
Comment: Published in: Liu, J., Wei, Y., Ma, K., An, J., Liu, X., Liu, Y., Ang, E.L., Zhao, H. and Zhang, Y. Mechanistically diverse pathways for sulfoquinovose degradation in bacteria. ACS Catal. 11 (2021) 14740–14750. DOI:10.1021/acscatal.1c04321

Enzymes curated in Swiss-Prot (2 proteins, 2 organisms):
- Agrobacterium fabrum (strain C58 / ATCC 33970) (Agrobacterium tumefaciens (strain C58)): smoC, Sulfoquinovose monooxygenase (A9CEY7; physiological direction left-to-right; experimental; PMID:35074914)
- Novosphingobium aromaticivorans (strain ATCC 700278 / DSM 12444 / CCUG 56034 / CIP 105152 / NBRC 16084 / F199): squD, Sulfoquinovose monooxygenase (Q2G5J4; physiological direction left-to-right; experimental)

Literature: PMID:35074914
